Curated chemical-gene interactions, Comparative Toxicogenomics Database
Organism: Danio rerio

Effects on cell and tissue processes:
- the compound results in increased chemosensory behavior (PMID 29499247)
- the compound results in decreased embryonic morphogenesis, in Embryo, Nonmammalian (PMID 27492224)
- the compound results in increased positive regulation of locomotion involved in locomotory behavior (PMID 29499247)

Compound: 6-hydroxyflavone (MeSH C529356)
